Pathway figure: Gene-Pathway network
Paper: Bioinformatics prediction and analysis of hub genes and pathways of three types of gynecological cancer. Yanyan Liu, et al. Oncol Lett. 2019 Jul;18(1):617-628. PMC6539991, F4
Candidate Homo sapiens genes, from OCR of the figure and alias matching: FYN, VEGFA, BCL2, PCNA, BAD, CDC20
Candidate Mus musculus genes, from OCR of the figure and alias matching: Fyn, Vegfa, Bcl2, ras, Pcna, Bad, Cdc20

Caption: Gene-Pathway network. Orange diamonds indicate a pathway and circles represent a gene. Red indicates genes in cervical cancer, yellow represents genes in endometrial cancer and green indicates genes in vulvar cancer.
